Pathway figure: Transcriptomic Analysis in Human 3D Skin Model Injected with Resorbable Hyaluronic Acid Fillers Reveals Foreign Body Response
Paper: Transcriptomic Analysis in Human 3D Skin Model Injected with Resorbable Hyaluronic Acid Fillers Reveals Foreign Body Response. Danyel G. J. Jennen, et al. Int J Mol Sci. 2022 Nov;23(21):13046. PMC9654658, F3
Possible Homo sapiens genes, matched automatically to the figure's text: MOS, FAS, ARC, COMA, ASPH

Caption: Visualization of gene expression changes for Phenion® Full-Thickness Skin model exposed to Bio-Alcamid® and RIVM preparations on the Electron transport chain: OXPHOS system in mitochondria pathway.
